Organism: Homo sapiens
Source: miRTarBase
Content: experimentally tested microRNA to target interactions; genes are those of the organism named

Weak evidence from HITS-CLIP, PMID 19536157 (11):
KCNK5, FBXO31, NDUFAF7, GOLPH3, KBTBD6, HSPA4L, U2SURP, SYDE2, RPF2, TPCN2, PDP2

Weak evidence from HITS-CLIP, PMID 21572407 (1):
TARDBP

Weak evidence from HITS-CLIP, PMID 22927820 (1):
- MKLN1 (muskelin 1)

Weak evidence from HITS-CLIP, PMID 23313552 (4):
GNG12 POLR3F SPAG9 STX12

Weak evidence from HITS-CLIP, PMID 23824327 (23):
SIK1, SLC22A17, HIPK1, ATP7A, CSE1L, DIP2C, HOOK3, STEAP4, CDC14B, TCEAL4, CXCL5, GORASP1, TP53, TNFRSF21, ZNF736, NINJ1, IBA57, GABRA4, INTS7, IDE, PTP4A2, IFT56, HERC5

Weak evidence from HITS-CLIP, PMID 24906430 (1):
SEMA6D

Weak evidence from HITS-CLIP, PMID 27418678 (10):
AAK1 FIGN GNPTAB LZTFL1 MTMR9 ST6GAL2 TLCD5 ZNF607 ZNF678 ZNF774

Weak evidence from PAR-CLIP, PMID 20371350 (11):
SOX5 TFAP2A SOX4 HNRNPA2B1 SON MTX3 WEE1 ZDHHC7 GATAD2A ITGB1 SMAD3

Weak evidence from PAR-CLIP, PMID 21572407 (12):
- CMIP (c-Maf inducing protein)
- CRAMP1 (cramped chromatin regulator 1)
- CRKL (CRK like proto-oncogene, adaptor protein)
- DDIT4 (DNA damage inducible transcript 4)
- FCF1 (FCF1 rRNA-processing protein)
- FZD6 (frizzled class receptor 6)
- GAB2 (GRB2 associated binding protein 2)
- GFPT1 (glutamine--fructose-6-phosphate transaminase 1)
- LRRC8B (leucine rich repeat containing 8 VRAC subunit B)
- MPRIP (myosin phosphatase Rho interacting protein)
- RAB39B (RAB39B, member RAS oncogene family)
- SLC35D1 (solute carrier family 35 member D1)

Weak evidence from PAR-CLIP, PMID 22012620 (13):
- ANTXR2 (ANTXR cell adhesion molecule 2)
- HOXA13 (homeobox A13)
- SAR1B (secretion associated Ras related GTPase 1B)
- SIGLEC14 (sialic acid binding Ig like lectin 14)
- FAM169A (family with sequence similarity 169 member A)
- FGF2 (fibroblast growth factor 2)
- DUSP4 (dual specificity phosphatase 4)
- DNAJB6 (DnaJ heat shock protein family (Hsp40) member B6)
- SOWAHC (sosondowah ankyrin repeat domain family member C)
- NCAM2 (neural cell adhesion molecule 2)
- UBE2D4 (ubiquitin conjugating enzyme E2 D4)
- TNFRSF10D (TNF receptor superfamily member 10d)
- WASF3 (WASP family member 3)

Weak evidence from PAR-CLIP, PMID 22100165 (1):
TMPRSS4

Weak evidence from PAR-CLIP, PMID 22291592 (2):
PBX2P1 ZNF169

Weak evidence from PAR-CLIP, PMID 23446348 (7):
CLEC4E, HMGA2, IKBKE-AS1, RSBN1, SPATA2, TUSC1, YTHDF1

Weak evidence from PAR-CLIP, PMID 23592263 (9):
ACTB, FYTTD1, MDM4, NOLC1, POU2F1, RAB14, SPATA13, TM4SF1, ZSWIM1

Weak evidence from PAR-CLIP, PMID 23708386 (1):
KRTAP4-9

Weak evidence from PAR-CLIP, PMID 24398324 (2):
SYPL1, THBS1

Weak evidence from PAR-CLIP, PMID 26701625 (4):
FBXW7, GMEB2, NPM1, U2AF2

Weak evidence from PAR-CLIP, PMID 27292025 (3):
ARL6IP1, FREM1, ZNF614

microRNA: hsa-miR-3529-3p
